Relations of Homo sapiens TSLP in Comparative Toxicogenomics Database, through Pathway Commons
Pathway Commons computed the links between genes from records about chemicals. Many just mean that two genes share a chemical or a treatment in the cited papers.

TSLP controls expression of JAG1 [PMID 20974985]; TNFSF4 [PMID 20974985].
TSLP has its expression controlled by IL32; IL4 [PMID 23688403]; MIR375 [PMID 23455502]; NOG [PMID 27188386]; ORMDL3 [PMID 27784618]; TGFB1 [PMID 30165855]; TNF.
TSLP has its state changed by ABCC2 [PMID 18049884, 29681089, 31743964]; AGTR1 [PMID 18049884, 26599707, 31743964]; APP [PMID 18049884, 31743964, 33971107]; BICD1 [PMID 18049884, 31743964, 31846791]; CAT [PMID 18049884, 30477822, 31743964]; CDH13 [PMID 18049884, 30476760, 31743964]; CYP1A1 [PMID 18049884, 29627601, 29681089, 31743964]; CYP1A2 [PMID 18049884, 29681089, 31743964]; CYP2B6 [PMID 18049884, 29681089, 31743964]; CYP2C19 [PMID 18049884, 29681089, 31743964]; CYP2D6 [PMID 18049884, 29681089, 31743964]; GEMIN4 [PMID 18049884, 31743964]; GRB14 [PMID 18049884, 27281273, 31743964]; GSTP1 [PMID 18049884, 22228263, 24117884, 30477822, 31743964]; IL1F10 [PMID 18049884, 31743964, 31846791]; IL1RN [PMID 18049884, 31743964, 31846791]; IL32; IL6 [PMID 18049884, 25133672, 26911440, 31743964]; KCNQ1 [PMID 18049884, 27281273, 31743964]; MIR149 [PMID 18049884, 31743964, 34331613]; NAT2 [PMID 18049884, 29681089, 31743964]; PRKAA2 [PMID 18049884, 29753072, 31743964]; PSEN1 [PMID 18049884, 31743964, 33971107]; PTPRD [PMID 18049884, 27281273, 31743964]; SLCO1B1 [PMID 18049884, 29681089, 31743964].
TSLP has its state changed by SLCO1B3 [PMID 18049884, 29681089, 31743964]; SOD2 [PMID 18049884, 30477822, 31743964]; TAB2 [PMID 18049884, 31743964]; TRPV1 [PMID 18049884, 26599707, 31743964]; UBE2E2 [PMID 18049884, 27281273, 31743964]; VPS26A [PMID 18049884, 27281273, 31743964]; XPC [PMID 18049884, 26655675, 31743964].
TSLP is affected by 15-deoxy-delta(12,14)-prostaglandin J2 [PMID 23688403]; 17beta-estradiol [PMID 30017638, 30165855]; 2-palmitoylglycerol [PMID 37199045]; 4,4'-sulfonyldiphenol [PMID 31601247]; Arsenic [PMID 25304211]; CGP 52608 [PMID 28238834]; CH-223191 [PMID 29753051]; Calcimycin [PMID 24131540]; Copper [PMID 20971185]; Itraconazole [PMID 23688403]; Luliconazole [PMID 23688403]; N(alpha)-methyl-L-tryptophan [PMID 31054353]; N-acetyl-L-cysteine [PMID 18049884, 29753051]; S-(1,2-dichlorovinyl)-L-cysteine [PMID 35811015]; aflatoxin B1 [PMID 20106945, 27153756]; all-trans-retinoic acid [PMID 23724009]; amiodarone [PMID 19774075]; amorolfine [PMID 23688403]; arsenite(3-) [PMID 23974009]; benomyl [PMID 27784618]; benzo[a]pyrene [PMID 20064835, 27901495]; benzo[a]pyrene diol epoxide I [PMID 20382639]; bisphenol A [PMID 20170705, 22576693, 25181051, 32012983]; butenafine [PMID 23688403]; calcitriol [PMID 16002434, 16880407].
TSLP is affected by ceric oxide [PMID 29792201]; crocidolite asbestos [PMID 24160326]; cyclosporin A [PMID 20106945, 27989131]; deguelin [PMID 28529457]; dexamethasone [PMID 24131540]; dorsomorphin [PMID 27188386]; doxorubicin [PMID 29803840]; ethylparaben [PMID 37690743]; formaldehyde [PMID 27664576, 28005965]; helenalin [PMID 23688403]; hydroquinone [PMID 31256213]; kaempferol [PMID 28711657]; ketoconazole [PMID 23688403]; lipopolysaccharide [PMID 28711657, 35717073, 35811015]; naringin [PMID 24131540]; nickel dichloride [PMID 24670797]; paracetamol [PMID 21420995, 29067470]; parthenolide [PMID 32493875]; phenobarbital [PMID 19159669]; phenylmercury acetate [PMID 26272509, 27188386]; phorbol 13-acetate 12-myristate [PMID 18049884, 24131540, 29462589]; poly(I:C) [PMID 23688403, 30017638]; polychlorobiphenyl [PMID 21334430]; progesterone [PMID 21795739]; pyrrolidine dithiocarbamate [PMID 32493875].
TSLP is affected by silicon dioxide [PMID 23806026]; sodium arsenite [PMID 34032870, 36209798]; sunitinib [PMID 31533062]; terbinafine [PMID 23688403]; toluene 2,4-diisocyanate [PMID 31577921]; triclosan [PMID 26048654]; valproic acid [PMID 23179753, 24383497, 25979313, 26272509, 27188386, 28001369 and 1 more].
TSLP is in a complex with RORA.